Kinase or kinase group: Abl (ABL proto-oncogene 1, non-receptor tyrosine kinase)
Organism: Homo sapiens
Source: Phospho.ELM

Substrates and sites (24):
- PTPN6 (protein tyrosine phosphatase non-receptor type 6): Y536; Y564
- CASP9 (caspase 9): Y153
- CRKL (CRK like proto-oncogene, adaptor protein): Y207
- TP73 (tumor protein p73): Y99
- ABL1 (ABL proto-oncogene 1, non-receptor tyrosine kinase): Y393
- BTK (Bruton tyrosine kinase): Y223
- BCR (BCR activator of RhoGEF and GTPase): Y360; Y177
- PLSCR1 (phospholipid scramblase 1): Y74; Y69
- CAT (catalase): Y231; Y386
- PLSCR4 (phospholipid scramblase 4): Y88; Y83
- GPX1 (glutathione peroxidase 1): Y96
- TOP1 (DNA topoisomerase I): Y268
- PRKD1 (protein kinase D1): Y502; Y463; Y432
- MDM2 (MDM2 proto-oncogene): Y394
- CRK (CRK proto-oncogene, adaptor protein): Y221
- PSTPIP1 (proline-serine-threonine phosphatase interacting protein 1): Y345
- RAD9A (RAD9 checkpoint clamp component A): Y28
- NFKBIA (NFKB inhibitor alpha): Y305
- RAD51 (RAD51 recombinase): Y315; Y54
- CDK5 (cyclin dependent kinase 5): Y15
- WASF2 (WASP family member 2): Y150
- MUC1 (mucin 1, cell surface associated): Y1243
- RAD52 (RAD52 DNA repair protein): Y104
- ANXA1 (annexin A1): Y21
